Organism: Homo sapiens

Regulation collected from pathway and interaction resources:
PRKD1 (Serine/threonine-protein kinase D1) activates [this gene product] [InnateDB, PhosphoSite, REACH, RLIMS-P, SIGNOR, Wang, dbPTM, iPTMnet; PMID 17442957]
ZG16B (Pancreatic adenocarcinoma up-regulated factor) acts on [this gene product] [CellTalkDB, Cellinker, Fantom5, ICELLNET, Ramilowski2015, connectomeDB2020, iTALK, talklr; PMID 20802527]
AR (Androgen receptor) regulates transcription of [this gene product] [HTRIdb; PMID 20610535]
GATA3 (Trans-acting T-cell-specific transcription factor GATA-3) induces transcription of [this gene product] [DoRothEA-A, HTRI, HTRIdb, PAZAR, DoRothEA confidence A; PMID 19559773]
RELA (Transcription factor p65) induces transcription of [this gene product] [ExTRI, NTNU.Curated; PMID 19303953]
hsa-miR-27a targets the mRNA of [this gene product] [miRTarBase; PMID 34539823]
Phosphorylation at Ser805 by PRKD1 [PhosphoSite, REACH, RLIMS-P, SIGNOR, dbPTM; PMID 17442957]
Binding partners, no direction known: IRAK1 [InnateDB, Macrophage; PMID 11953430]; TLR4 [HPRD, InnateDB; PMID 12794153]

Intercellular roles and location: cell surface, extracellular, intracellular, plasma membrane, plasma membrane transmembrane, receptor, transmembrane

Target: TLR5
Identifier: O60602
Protein name: Toll-like receptor 5